Wdr92: innate immunity interactions
Curated in InnateDB. Organism: Mus musculus.

- Stat4 interacts with Wdr92 (transcriptional regulation; Wdr92 dna). chromatin immunoprecipitation array, CD4-positive helper T cell, PMID 19710469